Organism: Homo sapiens
EC: 1.2.1.5

Function:
Recognizes as substrates free retinal and cellular retinol-binding protein-bound retinal. Seems to be the key enzyme in the formation of an RA gradient along the dorso-ventral axis during the early eye development and also in the development of the olfactory system (By similarity).

Reactions catalysed:
Aldophosphamide + NAD + Water => Carboxyphosphamide + NADH + Hydrogen Ion

Enzyme or complex: Aldehyde dehydrogenase family 1 member A3 (ALDH1A3, UniProt P47895)